RPL26P33 (Homo sapiens): relations recorded in Comparative Toxicogenomics Database

RPL26P33 is affected by chloropicrin [PMID 26352163]; temozolomide [PMID 31758290].